Caption: Proposed mechanisms for PLP-dependent reactions catalyzed by LmbF and CcbF.
Paper: Characterization of, DNPH. Enzymes Catalyzing Transformations of Cysteine S-Conjugated Intermediates in the Lincosamide Biosynthetic Pathway. Richiro Ushimaru, et al. Chembiochem. ;17(17):1606-1611. PMC5253346, SF4
Pathway figure: Proposed mechanisms for PLP-dependent reactions catalyzed by LmbF and CcbF
